Menaquinone biosynthesis in Bacillus anthracis (strain CDC 684 / NRRL 3495)

Class: Quinol/quinone metabolism

Member: 2-succinylbenzoate--CoA ligase, gene menE (BAMEG_5142), UniProt C3LB87, EC 6.2.1.26
  2-succinylbenzoate + ATP + CoA = 2-succinylbenzoyl-CoA + AMP + diphosphate [RHEA:17009]
  Evidence for the pathway: by sequence model

Sub-pathway: menaquinol from 1,4-dihydroxy-2-naphthoate
Step 2 of 2: Demethylmenaquinone methyltransferase, gene menG (BAMEG_3059), UniProt C3L8S6, EC 2.1.1.163
  a 2-demethylmenaquinol + S-adenosyl-L-methionine = a menaquinol + S-adenosyl-L-homocysteine + H(+) [RHEA:42640]
  Function: Methyltransferase required for the conversion of demethylmenaquinol (DMKH2) to menaquinol (MKH2).
  Evidence for the pathway: by sequence model
